Reaction: Asp-Arg-Val-Tyr + Ile-His-Pro-Phe = angiotensin II + H2O
Not balanced or not checked.

The same reaction in each source database:
- SABIO-RK: H2O + Angiotensin II = Asp-Arg-Val-Tyr + Ile-His-Pro-Phe

Names: meprin A
EC numbers: 3.4.24.18 (meprin A)
Source identifiers: SABIO-RK 14482
MetaNetX MNXR172341
